Cytochrome c oxidase subunit 2 (UniProt A1XEF0, BMDBP00656)

Organism: Bos taurus
Type: enzyme
General function: Energy production and conversion

Associated metabolites:
Copper